Identification of CXCR4 Upregulation in Diffuse Large B-Cell Lymphoma Associated with Prognostic Significance and Clinicopathological Characteristics
Identification of CXCR4 Upregulation in Diffuse Large B-Cell Lymphoma Associated with Prognostic Significance and Clinicopathological Characteristics. Yi-an Zhang, et al. Dis Markers. 2022;2022:3276925. PMC9239773, F6

The forkhead box O (FOXO) protein family regulates the expression of genes in cellular physiological events including apoptosis, tumor angiogenesis, glucose metabolism, oxidative stress resistance, and DNA damage repair. PI3K-Akt signaling pathway is activated in response to CXCR4/CXCL12 activation. Then, FOXO proteins are phosphorylation by the serine/threonine kinase (AKT)/protein kinase B (PKB). Phosphorylated FOXOs result in the export of FOXOs from the nucleus to the cytoplasm, thereby decreasing expression of FOXO target genes. Other posttranslational modifications of FOXO include methylation, acetylation, ubiquitylation, and glycosylation.

Possible Homo sapiens genes, matched automatically to the figure's text: CXCL12, SMAD4, SMAD3, USP7
